Inactivation of Ptc by Hh ( Hedgehog signaling pathway )

Organism: Drosophila melanogaster
Source: INOH (Pathway Commons 12) MI0026202

Evidence (PubMed): 15205520, 15803137

Steps:

(1) Binding
Inputs: Ptc [plasma membrane (integral to plasma membrane)] + Hh-Np {palmitoylated at 85, cholesterol modified at 257, fragment at 85-257} [extracellular]
Outputs: Hh:Ptc {form 2} [plasma membrane]
Where:
  Hh:Ptc {form 2} = complex of Ptc, Hh-Np {palmitoylated at 85, cholesterol modified at 257, fragment at 85-257}
Evidence (PubMed): 15205520, 15803137, 11731473

Genes (2): hh, ptc